The IPAF inflammasome

Organism: Homo sapiens
Source: Reactome R-HSA-844623

The IPAF (NLRC4) inflammasome can be activated by several stimuli, most notably by Gram-negative bacteria with either type III or type IV secretion systems that result in cytosolic flagellin, which is recognized by the IPAF inflammasome (Miao et al. 2006). IPAF also recognizes the rod-component of the type III secretion system which shares a sequence motif with flagellin that is essential for detection (Miao et al. 2010). Detection of Legionella and/or flagellin may also involve NAIP5 (Zamboni et al. 2006, Lightfield et al. 2008). IPAF contains a CARD domain and can interact directly with procaspase-1 (Poyet et al. 2001) but ASC increases the maximal activation of caspase-1 in response to S. typhimurium (Mariathasan et al. 2004), S. flexneri, and P. aeruginosa suggesting a possible collaboration with a PYD-containing NLRP for responses to these pathogens (Schroder & Tschopp, 2010). IPAF mediated caspase-1 activation can lead to a particular type of cell death called 'pyroptosis' (see Schroder & Tschopp 2010).
Evidence (PubMed): 16444259, 15190255, 16648853, 20303873, 18724372, 11390368, 20133635

Part of: Inflammasomes

Steps in order:

(1) IPAF is activated
IPAF elicitors + NLRC4 -> IPAF elicitors:NLRC4
Compartment: cytosol
Although a direct interaction between IPAF and an activating ligand has not been demonstrated, IPAF can be activated by cytosolic flagellin either applied experimentally or resulting from the activity of the virulence-associated type III or V secretion systems (Franchi et al. 2006, Miao et al 2007, 2008). Activation can also be flagellin-independent (Suzuki et al. 2007, Sutterwala et al. 2007), suggesting alternative mechanisms that are likely to involve recognition of components of the bacterial type III secretion system (Miao et al. 2010). The LRR domain of IPAF appears to repress activity in the absence of a ligand as removal of this domain leads to constitutive activation (Poyet et al. 2001).
Where:
  IPAF elicitors = any of Flagellin, prgJ
  Flagellin = any of fliC, fljB
  IPAF elicitors:NLRC4 = complex of IPAF elicitors, NLRC4
Evidence (PubMed): 18070936, 18256184, 17696608, 16648852, 11390368, 20133635
Follows, from another pathway: TP53 stimulates NLRC4 expression (in TP53 Regulates Transcription of Caspase Activators and Caspases)
Next: step 2

(2) IPAF binds procaspase-1
IPAF elicitors:NLRC4 + CASP1(1-404) -> IPAF elicitors:NLRC4:Procaspase-1
Compartment: cytosol
IPAF contains an N-terminal CARD domain, a central nucleotide-binding domain, and a C-terminal regulatory leucine-rich repeat domain. IPAF associates with the CARD domain of procaspase-1 through a CARD-CARD interaction.
Where:
  IPAF elicitors:NLRC4:Procaspase-1 = complex of IPAF elicitors:NLRC4, CASP1(1-404)
Evidence (PubMed): 11390368
Leads on, in another pathway, to: CTSG cleaves CASP1(1-404) (in Purinergic signaling in leishmaniasis infection)

Members (2): CASP1, NLRC4
Salmonella enterica subsp. enterica serovar Typhimurium str. LT2 genes: fliC, fljB, prgJ